# PlexA
Organism: Drosophila melanogaster

Ligands in cell-cell communication lists:
- Sema1a (Semaphorin-1A): listed by FlyPhoneDB, FlyPhoneDB2; other; high rank; annotation
- Sema2a (Semaphorin-2A): listed by FlyPhoneDB, FlyPhoneDB2; other; high rank; annotation
- Sema5c (Semaphorin 5c): listed by FlyPhoneDB, FlyPhoneDB2; other; high rank; annotation
- Acer (Angiotensin-converting enzyme-related protein): listed by FlyPhoneDB2; other; low rank; prediction
- BthD (Selenoprotein BthD): listed by FlyPhoneDB2; other; low rank; prediction
- CG15537: listed by FlyPhoneDB2; other; low rank; prediction
- Drs (Drosomycin): listed by FlyPhoneDB2; other; low rank; prediction
- Sema1b: listed by FlyPhoneDB2; other; moderate rank; prediction
- Sema2b: listed by FlyPhoneDB2; other; moderate rank; prediction
- Timp (Tissue inhibitor of metalloproteinase): listed by FlyPhoneDB2; other; moderate rank; prediction